pax4 (ZFIN:ZDB-GENE-041210-244)
GO-CAM causal activity model. Organism: Danio rerio.

Annotated activities:
- pax4 acts causally upstream of or within pancreas regeneration [mutant phenotype: PMID 26963759]
- pax4 acts causally upstream of or within endocrine pancreas development [mutant phenotype: PMID 26963759]
- pax4 acts causally upstream of or within glucose homeostasis [mutant phenotype: PMID 26963759]